Reaction: (S)-2-hydroxypropyl-coenzyme M (MNXM2166) = (S)-1,2-epoxypropane (MNXM3131) + coenzyme M (MNXM399)
Mass and charge balanced.
Compounds:
- (S)-2-hydroxypropyl-coenzyme M (MNXM2166; chebi:58430), C5H11O4S2, charge -1, SMILES C[C@H](O)CSCCS(=O)(=O)[O-]
- (S)-1,2-epoxypropane (MNXM3131; chebi:28982), C3H6O, charge 0, SMILES C[C@H]1CO1
- coenzyme M (MNXM399; chebi:58319), C2H5O3S2, charge -1, SMILES O=S(=O)([O-])CCS

The same reaction in each source database:
- KEGG: (S)-2-Hydroxypropyl-CoM <=> (S)-1,2-Epoxypropane + Coenzyme M
- MetaCyc: (2S)-2-hydroxypropyl-CoM <= coenzyme M + (S)-1,2-epoxypropane
- Rhea: (S)-2-hydroxypropyl-coenzyme M = (S)-1,2-epoxypropane + coenzyme M
- ModelSEED: 2-(S)-Hydroxypropyl-CoM = CoM + (S)-1,2-Epoxypropane

Names: (S)-2-hydroxypropyl-CoM:2-mercaptoethanesulfonate lyase (epoxyalkane-ring-forming); (R)-1,2-epoxypropane-forming); (R)-2-hydroxypropyl-CoM 2-mercaptoethanesulfonate lyase (cyclizing; (R)-[or (S)-]2-hydroxypropyl-CoM:2-mercaptoethanesulfonate lyase (epoxyalkane-ring-forming); (S)-2-hydroxypropyl-CoM:2-mercaptoethanesulfonate lyase; (epoxyalkane-ring-forming); 2-hydroxypropyl-CoM lyase; 2-hydroxypropyl-CoM:2-mercaptoethanesulfonate lyase (epoxyalkane-ring-forming); EaCoMT; R05762; coenzyme M-epoxyalkane ligase; epoxyalkane:2-mercaptoethanesulfonate transferase; epoxyalkane:CoM transferase; epoxyalkane:coenzyme M transferase; epoxyalkyl:CoM transferase; epoxypropane:coenzyme M transferase; epoxypropyl:CoM transferase
EC numbers: 4.4.1.23 (2-hydroxypropyl-CoM lyase)
Source identifiers: KEGG R05762, MetaCyc RXN-8805, Rhea 20904, ModelSEED rxn04015
MetaNetX MNXR109818
